Relations of Homo sapiens C11orf98 in Comparative Toxicogenomics Database, through Pathway Commons

C11orf98 is affected by ribonucleotide.